Automatic matches of the figure's words to Homo sapiens gene names (unchecked): TRAF2, TRADD, TAB2, TAB3, TRAF6

Caption: A schematic diagram of the molecular mechanisms underlying K63‐linked polyubiquitination and cardiac hypertrophy. In TNF‐α pathway, TNFR recruits its adaptor protein TRADD in response to binding of TNF‐α. TRADD further recruits TRAF2, TRAF5 and RIP1 to the receptor complex. TRAF2/5‐mediated K63 polyubiquitination of RIP1 further recruits TAB2 and TAK1 in the cytoplasm, which activates TAK1 by phosphorylation. The activated RIP1‐TAK1‐TAB2 complex subsequently promotes activation of MEKKs, which in turn activates the MAP kinase kinases, culminating in MAPK activation (JNK, ERK and p38), and activates p38 and JNK. These terminal kinases then proceed to phosphorylate transcription factors within the nucleus, as well as other regulatory proteins in the nucleus. And also K63 polyubiquitination chains of NEMO increases the activity of IKK complex which leads to IκBα‐dependent activation of NF‐κB pathway. The TNF‐α pathway is regulated by deubiquitinases A20 and CYLD
Paper: The role of K63‐linked polyubiquitination in cardiac hypertrophy. Kaowen Yan, et al. J Cell Mol Med. 2018 Oct;22(10):4558-4567. PMC6156430, F2
Pathway figure: Schematic diagram of the molecular mechanisms underlying K63‐linked polyubiquitination and cardiac hypertrophy
